MNXR100065: Glycine cleavage complex lipoamide mitochondrial

Reaction: (R)-lipoamide (MNXM1024) + glycine (MNXM29) = CO2 (MNXM13) + S(8)-aminomethyldihydrolipoamide (MNXM81220)
Mass and charge balanced.
Compounds:
- (R)-lipoamide (MNXM1024; chebi:83094), C8H15NOS2, charge 0, SMILES NC(=O)CCCC[C@@H]1CCSS1
- glycine (MNXM29; chebi:57305), C2H5NO2, charge 0, SMILES [NH3+]CC(=O)[O-]
- CO2 (MNXM13; chebi:16526), CO2, charge 0, SMILES O=C=O
- S(8)-aminomethyldihydrolipoamide (MNXM81220; chebi:50622), C9H20N2OS2, charge 0, SMILES NCSCCC(S)CCCCC(N)=O
EC numbers: 1.4.4.2 (glycine dehydrogenase (aminomethyl-transferring))

The same reaction in each source database:
- BiGG GCC2am (Glycine cleavage complex lipoamide mitochondrial): S aminomethyldihydrolipoamide C9H21N2OS2 + CO2 CO2 = Glycine + H+ + Lipoamide C8H15NOS2
- ModelSEED rxn09499 (glycine-cleavage complex (lipoamide), mitochondrial; GCC2am; glycine-cleavage complex (lipoamide)): Glycine + H+ + Lipoamide = CO2 + S-aminomethyldihydrolipoamide
- VMH GCC2am: h + Glycine + lipoamide => Carbon dioxide + S-aminomethyldihydrolipoamide
